5-geranyloxy-7-methoxycoumarin
Homo sapiens, Comparative Toxicogenomics Database, MeSH C442483

5-geranyloxy-7-methoxycoumarin results in decreased expression of protein:
- BCL2, CASP3, CASP8 (PMID 23345169)

5-geranyloxy-7-methoxycoumarin results in increased phosphorylation of protein:
- TP53 (PMID 23345169)

Effects on cell and tissue processes:
- 5-geranyloxy-7-methoxycoumarin results in decreased cell population proliferation, in Colon, Cell Line, Tumor (PMID 23345169)
- 5-geranyloxy-7-methoxycoumarin results in decreased negative regulation of G0 to G1 transition, in Colon, Cell Line, Tumor (PMID 23345169)
- 5-geranyloxy-7-methoxycoumarin results in increased positive regulation of apoptotic process, in Colon, Cell Line, Tumor (PMID 23345169)
